#  2-hydroxy-6-oxononatrienedioate hydrolase (Hydoroxymuconic semialdehyde hydrolase, nahN, UniProt C8CEC1)

Organism: not recorded
Copies in the complex: 2

## Reactions catalysed
2-Hydroxy-6-ketononatrienedioate + Water => Hydrogen Ion + Fumaric acid + 2-Hydroxy-2,4-pentadienoate
2-Hydroxy-6-ketononadienedicarboxylate + Water => (2Z)-2-hydroxypenta-2,4-dienoate + Succinic acid + Hydrogen Ion